Pathway: coenzyme A biosynthesis
Organism: Mannheimia succiniciproducens (strain KCTC 0769BP / MBEL55E)

Class: Cofactor biosynthesis

Sub-pathway: CoA from (R)-pantothenate
Step 1 of 5: Pantothenate kinase, gene coaA (MS2188), UniProt Q65QG5, EC 2.7.1.33
  (R)-pantothenate + ATP = (R)-4'-phosphopantothenate + ADP + H(+) [RHEA:16373]
  Location: Cytoplasm
  Evidence for the pathway: by sequence model
Step 4 of 5: Phosphopantetheine adenylyltransferase, gene coaD (MS1951), UniProt Q65R52, EC 2.7.7.3
  (R)-4'-phosphopantetheine + ATP + H(+) = 3'-dephospho-CoA + diphosphate [RHEA:19801]
  Cofactors: Mg(2+)
  Location: Cytoplasm
  Evidence for the pathway: by sequence model
Step 5 of 5: Dephospho-CoA kinase, gene coaE (MS0359), UniProt Q65VP4, EC 2.7.1.24
  3'-dephospho-CoA + ATP = ADP + CoA + H(+) [RHEA:18245]
  Location: Cytoplasm
  Evidence for the pathway: by sequence model
